EC 1.1.1.421: D-apionate oxidoisomerase

Reaction catalysed:
- D-apionate + NAD(+) = 3-oxoisoapionate + NADH + H(+)
Comments:
- The enzyme, characterized from several bacterial species, participates in the degradation of D-apionate.
- The reaction involves migration of a hydroxymethyl group from position 3 to position 2 and oxidation of the 3-hydroxyl group.
- Stereospecificity of the product, 3-oxoisoapionate, has not been determined.
Class: Oxidoreductases (EC 1.-.-.-) > Acting on the CH-OH group of donors (EC 1.1.-.-) > With NAD(+) or NADP(+) as acceptor (EC 1.1.1.-)
Rhea reactions: D-apionate + NAD(+) = 3-oxoisoapionate + NADH + H(+) (RHEA:57044)
Cofactors recorded on its proteins: Zn(2+) (4)
Pathways recorded on its proteins:
- Carbohydrate metabolism (4)

Swiss-Prot proteins (4 in 4 organisms):
- Blautia hydrogenotrophica (strain DSM 10507 / JCM 14656 / S5a33) (Ruminococcus hydrogenotrophicus): apnO (C0CMQ7)
- Cupriavidus necator (strain ATCC 43291 / DSM 13513 / CCUG 52238 / LMG 8453 / N-1) (Ralstonia eutropha): apnO (F8GV06)
- Pectobacterium atrosepticum (strain SCRI 1043 / ATCC BAA-672) (Erwinia carotovora subsp. atroseptica): apnO (Q6D8V3)
- Rhizobium rhizogenes (strain K84 / ATCC BAA-868) (Agrobacterium radiobacter): apnO (B9JK75)
